Curated chemical-gene interactions, Comparative Toxicogenomics Database
Organism: Homo sapiens

The compound results in decreased expression of mRNA:
- ACACA, FASN, SREBF1 (PMID 29458019)

The compound results in increased expression of mRNA:
- ACOX1, PPARA (PMID 29458019)

Effects on cell and tissue processes:
- the compound results in decreased lipid biosynthetic process, in Hep G2 Cells (PMID 29458019)

Compound: Raffinose (MeSH D011887)
